MNXR191870: Fe(III):ascorbate oxidorectuctase (electron-translocating)

Reaction: monodehydro-L-ascorbate radical (MNXM1106976) + Fe(2+) (MNXM1370983) + H(+) (MNXM1) = Fe(3+) (MNXM1370984) + L-ascorbate (MNXM727871)
Mass and charge balanced.
EC numbers: 7.2.1.3 (ascorbate ferrireductase (transmembrane))

The same reaction in each source database:
- KEGG R09739 (Fe(III):ascorbate oxidorectuctase (electron-translocating)): Ascorbate + Fe3+ <=> Monodehydroascorbate + Fe2+
